Pathway figure: Retinoic Acid and Arsenic for Treating Acute Promyelocytic Leukemia
Paper: Retinoic Acid and Arsenic for Treating Acute Promyelocytic Leukemia. Guang-Biao Zhou, et al. PLoS Med. 2005 Jan;2(1):e12. PMC545204, F3
Text mining of the figure suggests these Homo sapiens genes: PML, RARA, FLT3, MT-CO1

Caption: (A) In the absence of RA, RARα/RXR heterodimers recruit the transcription corepressor (CoR), which mediates transcriptional silencing by mechanisms that include direct inhibition of the basal transcription machinery and recruitment of chromatin-modifying enzymes. Chromatin modification includes histone deacetylation, which leads to a compact chromatin structure that impairs the access of transcriptional activators. In the presence of physiological concentrations (10−9–10−8 M) of RA, the transcription corepressor is released and the coactivator is recruited to the RARα/RXR heterodimer, resulting in histone acetylation (AC) and overcoming of the transcription blockage.(B) PML-RARα fusion protein binds to RARα target genes either on its own or with RXR and then recruits corepressors, leading to transcriptional repression and myeloid differentiation inhibition. PML-RARα oncoprotein sequesters the normal RXR and PML, inhibits the PML/P53 apoptotic pathway, and delocalizes PML and other proteins from the nuclear body. PML-RARα also may affect interferon (IFN) and other signal pathways. Abnormalities in protein tyrosine kinases (e.g., FLT3, c-fms) may collaborate with PML-RARα to cause APL.(C) In the presence of pharmacological doses of ATRA or arsenic trioxide, the PML-RARα fusion is degraded in ways that are dependent on caspases and proteasomes. The degradation of PML-RARα may lead to derepression of transcription suppression and restoration of PML nuclear body structure. The blockade of other signaling pathways is also released, and the anti-apoptotic effect of PML-RARα is lost. ATRA also induces cyclic AMP (cAMP), which reverses the silencing of RXR, induces the expression of RA-induced genes and cyclooxygenase 1 (Cox 1), inhibits angiogenesis, and downregulates tissue factor. Subsequently, ATRA induces terminal cell differentiation, while arsenic trioxide induces partial differentiation and/or apoptosis of APL cells. The effects of ATRA and arsenic trioxide are indicated with red and blue arrows, respectively. AF2, the ligand-dependent transcriptional activation domain contained within the C-terminal E domain of RARα; D522, aspartate at residue 522; K160, lysine at residue 160; K490, lysine at residue 490; RARE, retinoic acid response element; SUG-1, a component of proteasome 19S complex that can bind with the activated AF2 domain of RARα.
